Organism: Burkholderia multivorans (strain ATCC 17616 / 249)

Sub-pathway: dUMP from dCTP (dUTP route)
Step 1 of 2: dCTP deaminase, gene dcd (Bmul_0861), UniProt A9AHK2, EC 3.5.4.13
  dCTP + H2O + H(+) = dUTP + NH4(+) [RHEA:22680]
  Evidence for the pathway: by sequence model
Step 2 of 2: Deoxyuridine 5'-triphosphate nucleotidohydrolase, gene dut (Bmul_0780), UniProt A9AGN3, EC 3.6.1.23
  dUTP + H2O = dUMP + diphosphate + H(+) [RHEA:10248]
  Cofactors: Mg(2+)
  Function: This enzyme is involved in nucleotide metabolism: it produces dUMP, the immediate precursor of thymidine nucleotides and it decreases the intracellular concentration of dUTP so that uracil cannot be incorporated into DNA.
  Evidence for the pathway: by sequence model

Pathway: dUMP biosynthesis (pyrimidine metabolism) in Burkholderia multivorans (strain ATCC 17616 / 249).
